# Cg3239 - Corynebacteriaceae

Organism: Corynebacteriaceae
Source: RegPrecise 3
Regulator type: Transcription factor
Regulation mode: repressor
Genomes: Corynebacterium efficiens YS-314 (2 genes); Corynebacterium glutamicum ATCC 13032 (2 genes); Corynebacterium jeikeium K411 (2 genes); Corynebacterium aurimucosum ATCC 700975 (2 genes)
Most common sites: ATGCAGAAAACGCAT, ATGCGTTTTCTGCAT, ATGCACAAAGTGAAT, ATTCACTTTGTGCAT, ATTCACTAAATGCAA, TTGCATTTAGTGAAT

Regulated gene orthologs, most conserved first:
- cg3240 (Predicted permease): 4 of 4 genomes (CE2769, cg3240, jk0143, cauri_2411)
- cg3239 (Predicted transcriptional regulator Cg3239, LysR family): 4 of 4 genomes (CE2767, cg3239, jk0144, cauri_2410)

Biological process: Metabolite transport
Regulator family: LysR
